Pathway figure: Crosstalk between Wnt, PTH and BMP signalling in cartilage and bone cell lineages
Paper: Fracture healing: mechanisms and interventions. Thomas A. Einhorn, et al. Nat Rev Rheumatol. ;11(1):45-54. PMC4464690, F3
Automatic matches of the figure's words to Homo sapiens gene names (unchecked): PTH, MSC, DKK1, LRP6, LRP5

Caption: Crosstalk between Wnt, PTH and BMP signalling in cartilage and bone cell lineages. Wnt ligands mediate canonical signalling through β-catenin and BMP signalling can be mediated by SMAD1, SMAD3 and SMAD5. The LRP5 and LRP6 antagonists sclerostin and DKK1 are a central focus of targeted antibody-based therapeutics. The primary stages in the lineage progression of cartilage and bone cells as they differentiate from skeletogenic stem cells are depicted. Major stimulatory and inhibitory effects on the differentiation and proliferation of the two lineages are denoted. Primary effects of the BMP, PTH and Wnt pathway on osteoclast differentiation are indirectly mediated by differing pathway activities that regulate paracrine factor expression in osteocytes, which in turn regulate osteoclast differentiation and function. Abbreviations: BMP, bone morphogenetic protein; BMPR, bone morphogenetic protein receptor; DKK1, Dickkopf-related protein 1; LRP, LDL receptor-related protein; MSC, mesenchymal stem cell; PTH, parathyroid hormone; PTH1R, parathyroid hormone 1 receptor; PTHrP, parathyroid-hormone-related protein; RANKL, receptor activator of nuclear factor κB ligand; SMAD, mothers against decapentaplegic homologue.
